FBXW7: pathway-derived functional interactions
Reactome functional interaction network. Organism: Homo sapiens.

FBXW7 acts on [activation] MAX, MYC, TP63.
FBXW7 acts on [catalysis, same complex, shared input] UBE2A.
FBXW7 acts on [catalysis] NOTCH4.
FBXW7 acts on and is acted on by [catalysis, same complex, shared input] BTRC, CCDC22, COMMD1, CUL1, DCUN1D3, RBX1, RPS27A, SKP1, UBA52, UBB, UBC.
FBXW7 acts on and is acted on by [catalysis, shared input] CCNF, DTX3L, FBXL12, FBXL13, FBXL14, FBXL15, FBXL16, FBXL18, FBXL19, FBXL20, FBXL21P, FBXL22, FBXL3, FBXL4, FBXL5, FBXL7, FBXL8, FBXO10, FBXO11, FBXO15, FBXO17, FBXO2, FBXO21, FBXO22, FBXO27, FBXO30, FBXO31, FBXO32, FBXO4, FBXO40, FBXO41, FBXO44, FBXO6, FBXO7, FBXO9, FBXW10, FBXW11, FBXW12, FBXW2, FBXW4, FBXW5, FBXW8, FBXW9, HECTD2, HERC5, HERC6, HUWE1, LMO7, LONRF1, MIB2, MYLIP, NEDD4L, RBBP6, RBCK1, RLIM, RNF114, RNF115, RNF144B, RNF19A, RNF19B, RNF213, RNF217, SIAH1, SIAH2, SKP2, SMURF2, SPSB1, TRIM21, TRIM36, TRIM69, TRIP12, UBR2, UNKL, WSB1, ZNRF1, ZNRF2.
FBXW7 is acted on by [catalysis, inhibition, same complex, shared input] DCUN1D1, NEDD8, UBE2M.
FBXW7 is acted on by [catalysis] COPS2, COPS3, COPS4, COPS5, COPS6, COPS7A, COPS7B, COPS8, GPS1.
FBXW7 is acted on by [expression control] BATF, CTCF, EP300, MEF2C, RAD21, SMC3, SPI1.
FBXW7 is functionally linked, without direction, to [same complex, shared input] CAND1, NOTCH1.